MNXR157074: Exchange of ProValGln

Reaction: Prolyl-Valyl-Glutamine (MNXM744864) [side 1] = Prolyl-Valyl-Glutamine (MNXM744864) [side 2]
Mass and charge balanced. Transport between compartments.
Compounds:
- Prolyl-Valyl-Glutamine (MNXM744864; biggM:provalgln), C15H26N4O5, charge 0, SMILES CC(C)[C@H](NC(=O)C1CCCN1)C(=O)N[C@H](CCC(N)=O)C(=O)O

The same reaction in each source database:
- BiGG EX_provalgln_e (Exchange of ProValGln): Prolyl-Valyl-Glutamine [model boundary] = Prolyl-Valyl-Glutamine [extracellular]
